Pathway figure: Effect of sclerostin inhibition on Wnt signaling.Notes: Sclerostin is secreted by the osteocyte
Paper: Sclerostin inhibition: a novel therapeutic approach in the treatment of osteoporosis. Arti D Shah, et al. Int J Womens Health. 2015;7:565-580. PMC4459616, F3
Possible Homo sapiens genes, matched automatically to the figure's text: LRP6, LRP5, GSK3B, CTNNB1, TEF

Caption: The effect of sclerostin inhibition on Wnt signaling.Notes: Sclerostin is secreted by the osteocyte. Romosozumab, a humanized MAb against sclerostin, binds circulating sclerostin. This prevents binding of sclerostin to LRP 5/6. Therefore, Wnt is able to bind LRP 5/6 and its co-receptor, frizzled. This activates the Wnt signaling pathway, which eventually leads to osteoblast differentiation, proliferation and survival and, hence, increased bone formation.Abbreviation: MAb, monoclonal antibody.
